Hirudins
Homo sapiens, Comparative Toxicogenomics Database, MeSH D006629

Hirudins results in decreased activity of protein:
- MPO (PMID 26001728)

Interactions in context:
- [Hirudins binds to and results in decreased activity of F2 protein] promotes the reaction [CGB3 protein results in increased chemical synthesis of Progesterone] (PMID 22207716)
